ydaP
Bacillus subtilis 168, DBTBS 4.1

Genes
Genes Synonyms Direction Genome position Function COG ID
ydaP
+ 488830..490554 COG0028EH

Operon evidence: Northern blotting (1.8 kb transcript)
Reference: Petersohn A, et al. (1999)

Promoters

Binding factor Regulation Location Absolute position Binding seq.(cis-element) Experimental evidence
SigB Promoter -39:+4 488772..488814 TCCGGGTTTTAAAGCCTTTCTCCTGTGGTATTGAAAAAAGGAA Petersohn A, et al. (1999): PE NB 2D-gel

Terminator

Terminator sequence Absolute position Position from stop codon Free energy [kcal/mol] Downstream of
AAAAAACAGGGGCCCTAAGAGCCCTTGTTTTTTTTTTTTTTTT
     >>>>>>>>       <<<<<<<<
490559..490581
5..27
-14.4
ydaP
